UDP-N-acetyl-alpha-D-glucosamine biosynthesis in Aquifex aeolicus (strain VF5)

Class: Nucleotide-sugar biosynthesis

Sub-pathway: N-acetyl-alpha-D-glucosamine 1-phosphate from alpha-D-glucosamine 6-phosphate (route II)
Step 2 of 2: Bifunctional protein GlmU, gene glmU (aq_607), UniProt O66863, EC 2.7.7.23, 2.3.1.157
  alpha-D-glucosamine 1-phosphate + acetyl-CoA = N-acetyl-alpha-D-glucosamine 1-phosphate + CoA + H(+) [RHEA:13725]
  N-acetyl-alpha-D-glucosamine 1-phosphate + UTP + H(+) = UDP-N-acetyl-alpha-D-glucosamine + diphosphate [RHEA:13509]
  Cofactors: Mg(2+)
  Location: Cytoplasm
  Evidence for the pathway: by sequence model

Sub-pathway: UDP-N-acetyl-alpha-D-glucosamine from N-acetyl-alpha-D-glucosamine 1-phosphate
Step 1 of 1: Bifunctional protein GlmU, gene glmU (aq_607), UniProt O66863, EC 2.7.7.23, 2.3.1.157
  alpha-D-glucosamine 1-phosphate + acetyl-CoA = N-acetyl-alpha-D-glucosamine 1-phosphate + CoA + H(+) [RHEA:13725]
  N-acetyl-alpha-D-glucosamine 1-phosphate + UTP + H(+) = UDP-N-acetyl-alpha-D-glucosamine + diphosphate [RHEA:13509]
  Cofactors: Mg(2+)
  Location: Cytoplasm
  Evidence for the pathway: by sequence model
